MNXR118838: reaction in the MetaNetX namespace

Reaction: S-adenosyl-L-homocysteine (MNXM1102167) + H(+) (MNXM1) + 7,8-dimethoxyflavone (MNXM27828) = S-adenosyl-L-methionine (MNXM1363767) + 8-hydroxy-7-methoxyflavone (MNXM148683)
Mass and charge balanced.
Compounds:
- S-adenosyl-L-homocysteine (MNXM1102167; chebi:57856), C14H20N6O5S, charge 0, SMILES NC1=NC=NC2=C1N=CN2[C@@H]1O[C@H](CSCC[C@H]([NH3+])C(=O)[O-])[C@@H](O)[C@H]1O
- H(+) (MNXM1; mnx:PROTON), H, charge 1, SMILES [H+]
- 7,8-dimethoxyflavone (MNXM27828; chebi:192767), C17H14O4, charge 0, SMILES COC1=C(OC)C2=C(C=C1)C(=O)C=C(C1=CC=CC=C1)O2
- S-adenosyl-L-methionine (MNXM1363767; chebi:59789), C15H23N6O5S, charge 1, SMILES C[S+](CC[C@H]([NH3+])C(=O)[O-])C[C@H]1O[C@@H](N2C=NC3=C2N=CN=C3N)[C@H](O)[C@@H]1O
- 8-hydroxy-7-methoxyflavone (MNXM148683; chebi:192766), C16H12O4, charge 0, SMILES COC1=C(O)C2=C(C=C1)C(=O)C=C(C1=CC=CC=C1)O2
EC numbers: 2.1.1

The same reaction in each source database:
- MetaCyc RXN-14660: S-adenosyl-L-methionine + 8-hydroxy-7-methoxy-flavone => H+ + S-adenosyl-L-homocysteine + 7,8-dimethoxy-flavone
- Rhea 73131: 8-hydroxy-7-methoxyflavone + S-adenosyl-L-methionine = 7,8-dimethoxyflavone + S-adenosyl-L-homocysteine + H(+)
- ModelSEED rxn41837: S-Adenosyl-L-methionine + 4H-1-benzopyran-4-one, 8-hydroxy-7-methoxy-2-phenyl- = S-Adenosyl-homocysteine + H+ + 4H-1-benzopyran-4-one, 7,8-dimethoxy-2-phenyl-
